Curated chemical-gene interactions, Comparative Toxicogenomics Database
Organism: Rattus norvegicus

The compound results in decreased expression of mRNA:
- Cyp27a1, Cyp7a1, Hmgcr, Hmgcs2, Ldlr (PMID 9409294)

The compound results in decreased activity of protein:
- Cyp27a1, Cyp7a1 (PMID 9409294)

Interactions in context:
- [the compound co-treated with kahweol] inhibits the reaction [ochratoxin A results in decreased expression of AKR7A3 protein] (PMID 17110534)
- [the compound co-treated with kahweol] results in decreased expression of CYP2C11 (PMID 9744531)
- [the compound co-treated with kahweol] results in decreased expression of CYP2C11 protein (PMID 11346484)
- [the compound co-treated with kahweol] results in decreased expression of CYP3A2 (PMID 9744531)
- [the compound co-treated with kahweol] results in decreased expression of CYP3A2 protein (PMID 11346484)
- [the compound co-treated with kahweol] inhibits the reaction [ochratoxin A results in decreased expression of GCLC protein] (PMID 17110534)
- [the compound co-treated with kahweol] inhibits the reaction [ochratoxin A results in decreased expression of GSTA5 protein] (PMID 17110534)
- [the compound co-treated with kahweol] results in increased expression of GSTA5 (PMID 9744531)
- [the compound co-treated with kahweol] results in increased expression of GSTA5 protein (PMID 11346484)
- [the compound co-treated with kahweol] inhibits the reaction [ochratoxin A results in decreased expression of GSTP1 protein] (PMID 17110534)
- [the compound co-treated with kahweol] inhibits the reaction [ochratoxin A results in decreased activity of NFE2L2 protein] (PMID 17110534)
- [the compound co-treated with kahweol] inhibits the reaction [ochratoxin A results in decreased expression of NQO1 protein] (PMID 17110534)

Effects on cell and tissue processes:
- [the compound results in decreased expression of CYP27A1 mRNA] which results in increased negative regulation of bile acid biosynthetic process, in Liver, Hepatocytes, Cells, Cultured (PMID 9409294)
- [the compound results in decreased expression of CYP7A1 mRNA] which results in increased negative regulation of bile acid biosynthetic process, in Liver, Hepatocytes, Cells, Cultured (PMID 9409294)
- the compound results in increased negative regulation of bile acid biosynthetic process, in Liver, Hepatocytes, Cells, Cultured (PMID 9409294)

Compound: cafestol (MeSH C053400)
